# Glycerin (JP19/USP)
KEGG drug D00028
Also called: Concentrated glycerin (JP19); Glycerol (INN); Glycerin, concentrated

## Properties
Formula: C3H8O3
Exact mass: 92.0473
Mol weight: 92.09

## Efficacy
Enema, Pharmaceutic aid (humectant, solvent)

## Class
Gastrointestinal agent
DG01770  Laxative

## Classification
Anatomical Therapeutic Chemical (ATC) classification > A ALIMENTARY TRACT AND METABOLISM > A06 DRUGS FOR CONSTIPATION > A06A DRUGS FOR CONSTIPATION > A06AG Enemas > A06AG04 Glycerol
Anatomical Therapeutic Chemical (ATC) classification > A ALIMENTARY TRACT AND METABOLISM > A06 DRUGS FOR CONSTIPATION > A06A DRUGS FOR CONSTIPATION > A06AX Other drugs for constipation > A06AX01 Glycerol
Therapeutic category of drugs in Japan > 2  Agents affecting individual organs > 23  Digestive organ agents > 235  Purgatives, clysters > 2357  Glycerins
Classification of Japanese OTC drugs > Agents for digestive organs > 18 Enema
Classification of Japanese OTC drugs > Agents for integumentary system > 55 Chilblain and chap remedies
Risk category of Japanese OTC drugs > Second-class OTC drugs > Inorganic and organic chemicals > Glycerin
Risk category of Japanese OTC drugs > Third-class OTC drugs > Inorganic and organic chemicals > Glycerin
Drug groups > Gastrointestinal agent > DG01770  Laxative
Drug classes > Gastrointestinal agent > DG01770  Laxative
Drugs listed in the Japanese Pharmacopoeia > Chemicals

## Comment
Component of Glyceol (TN), Compound iodine glycerin, Dental iodine glycerin, Glycerin and potash solution
Osmotic diuretics
Same as: C00116
Therapeutic category: 2357
ATC code: A06AG04 A06AX01
Product: D00028<JP>
Product (mixture): D04285<JP> D04412<JP> D04802<JP> D04809<JP> D04875<JP> D04880<JP>

## Cross-references
CAS: 56-81-5
PubChem: 7847096
ChEBI: 17754
PDB-CCD: GOL[PDBj]
LigandBox: D00028
J-GLOBAL: J1.916J
